Reaction: ATP:LysW-gamma-L-alpha-aminoadipate 6-phosphotransferase
KEGG reaction R09776

[Equation]
LysW-gamma-L-alpha-aminoadipate + ATP <=> LysW-gamma-L-alpha-aminoadipyl 6-phosphate + ADP

[Compounds]
  ATP (C00002, C10H16N5O13P3)
  ADP (C00008, C10H15N5O10P2)
  LysW-gamma-L-alpha-aminoadipate (C19886, C11H17N2O7R)
  LysW-gamma-L-alpha-aminoadipyl 6-phosphate (C19887, C11H18N2O10PR)

[Substrate-product pairs]
  ATP / ADP (RC00002)
  LysW-gamma-L-alpha-aminoadipate / LysW-gamma-L-alpha-aminoadipyl 6-phosphate (RC00043)

[Pathways]
  Lysine biosynthesis (map00300)
  Metabolic pathways (map01100)
  2-Oxocarboxylic acid metabolism (map01210)
  Biosynthesis of amino acids (map01230)

[Modules]
  Lysine biosynthesis, mediated by LysW, 2-aminoadipate => lysine (M00031)

[Enzymes]
  [amino-group carrier protein]-L-2-aminoadipate 6-kinase (EC 2.7.2.17)

[Orthologs]
  [amino group carrier protein]-L-2-aminoadipate/L-glutamate 6-kinase (lysZ, argB, K05828)

[Cross-references]
  RHEA: 41947
